# Remoxipride
KEGG drug group DG00902

Class
* Neuropsychiatric agent
* DG01478  Dopamine antagonist
* DG01474  Dopamine D2-receptor antagonist
* DG03200  Antipsychotic agent
* DG01941  Benzamide antipsychotic

Members
* D02682  Remoxipride (USAN)
* D02683  Remoxipride hydrochloride (USAN)

Comment
* ATC code: N05AL04
